PDIA2: innate immunity interactions
Curated in InnateDB. Organism: Homo sapiens.

- PDIA2 interacts with CALR (physical association). anti bait coimmunoprecipitation, monocyte, histiocytic lymphoma cell, PMID 21471526
- PLCG1 interacts with PDIA2 (physical association). peptide array, PMID 17474147